Sodium:potassium-exchanging ATPase complex, FXYD1 variant
Organism: Homo sapiens
Complex Portal accession: CPX-8009
Also called: Sodium:potassium-exchanging ATPase complex, phospholemman variant; Na+/K+ pump; Na(+)/K(+) pump; Na(+)/K(+)-exchanging ATPase complex; sodium:potassium ATPase pump; Na(+)/K(+) ATPase alpha-beta-gamma complex; sodium:potassium ATPase alpha-beta-gamma complex; Type 2 p-type sodium:potassium pump; Na+/K+ ATPase alpha-beta-gamma complex; Na(+)/K(+)-ATPase pump; Na+/K+-exchanging ATPase complex; Na+/K+-ATPase pump
Assembly: Heterotrimer

An ATPase-dependent transmembrane transport complex capable of generating electrochemical gradients by exchanging three intracellular sodium ions for two extracellular potassium ions during each cycle of ATP hydrolysis. Na+/K+ pumps can also generate an inward current of protons. Each transport cycle comprises a sequence of conformational transitions that permit extracellular K+ ions to access the binding sites in phosphorylated pumps and cytoplasmic Na+ ions to access the sites after dephosphorylation . Binding of the third Na+ ion triggers autophosphorylation, and binding of the second K+ ion prompts auto-dephosphorylation. This coupling of alternating ion access to ATP hydrolysis ensures forward, energetically uphill, progress of the Na+/K+ transport cycle. The larger pumped Na+ efflux than K+ influx constitutes outward current, a direction tending to make the membrane potential more negative. However, because each step in the cycle is reversible , if the normally transported intracellular Na+ and extracellular K+ are both scarce, the cycle can run backward, thus synthesizing ATP and generating inward, depolarizing current. Variants containing ATP1A1-ATP1B1 appear to be most widely expressed.

Properties: The alpha subunit contains the Na+, K+ and ATP binding sites. The beta subunit is required for routing of the alpha subunit to the plasma membrane and for occlusion of the K+ ions. The gamma subunit regulates the pumping activity in a tissue- and isoform-specific way. FXYD1 inhibits complex activity by reducing its affinity for Na+, which can be reversed by phosphorylation of FXYD1 at Ser-63 and Ser-68

Gene Ontology: sodium:potassium-exchanging ATPase complex (GO:0005890); cellular sodium ion homeostasis (GO:0006883); potassium ion import across plasma membrane (GO:1990573); sodium ion export from cell (GO:0036376); establishment or maintenance of transmembrane electrochemical gradient (GO:0010248); hydrogen ion transmembrane transport (GO:1902600); cellular potassium ion homeostasis (GO:0030007); sodium:potassium-exchanging ATPase activity (GO:0005391); ATP binding (GO:0005524); potassium ion binding (GO:0030955); sodium ion binding (GO:0031402); proton binding (GO:1901691); hydrogen ion transmembrane transporter activity (GO:0015078)

Components:
- FXYD1 (Phospholemman, UniProt O00168), 1 copy
- ATP1A1 (Sodium/potassium-transporting ATPase subunit alpha-1, UniProt P05023), 1 copy
- ATP1B1 (Sodium/potassium-transporting ATPase subunit beta-1, UniProt P05026), 1 copy

Ligands: Mg2+ (CHEBI:18420); Rb+ (CHEBI:49847); K+ (CHEBI:29103); Na+ (CHEBI:29101); ATP (CHEBI:15422)
EC: 7.2.2.13
Rhea reactions: RHEA:18353
Reactome: R-HSA-936770
Evidence: physical interaction evidence used in manual assertion (ECO:0000353); intact:EBI-46435122
References: PMID 21228272, PMID 18075585, PMID 25772291, PMID 19542013, PMID 36926029